diamine oxidase
KEGG ortholog K11182
Symbol: AOC1, ABP1
EC: 1.4.3.22

Reactions catalysed:
  Putrescine + Oxygen + H2O <=> 4-Aminobutyraldehyde + Ammonia + Hydrogen peroxide (R01151)
  Histamine + Oxygen + H2O <=> Imidazole-4-acetaldehyde + Ammonia + Hydrogen peroxide (R02150)
  Tryptamine + H2O + Oxygen <=> Indole-3-acetaldehyde + Ammonia + Hydrogen peroxide (R02173)
  N-Methylhistamine + H2O + Oxygen <=> Methylimidazole acetaldehyde + Ammonia + Hydrogen peroxide (R04674)

Pathways:
  Arginine and proline metabolism (map00330)
  Histidine metabolism (map00340)
  Tryptophan metabolism (map00380)
  Metabolic pathways (map01100)

Functional classification:
  Enzymes > 1. Oxidoreductases > 1.4  Acting on the CH-NH2 group of donors > 1.4.3  With oxygen as acceptor > 1.4.3.22  diamine oxidase

Genes in model organisms:
  Homo sapiens (human): AOC1
  Mus musculus (house mouse): Aoc1l1, Aoc1l3, Aoc1l2, Aoc1
  Rattus norvegicus (rat): Svs1, Doxl1, Doxl2, Aoc1
  Danio rerio (zebrafish): aoc1

Cross-references:
  GO: 0008131

References:
  Chassande O et al. The human gene for diamine oxidase, an amiloride binding protein. Molecular cloning, sequencing, and characterization of the promoter. J Biol Chem 269:14484-9 (1994) PMID:8182053
